Reaction: D-alanine + D-methionine + ATP = D-alanyl-D-methionine + H(+) + ADP + phosphate
Mass and charge balanced.
Compounds:
- D-alanine (MNXM1105731; chebi:57416), C3H7NO2, charge 0, SMILES C[C@@H]([NH3+])C(=O)[O-]
- D-methionine (MNXM1275; chebi:57932), C5H11NO2S, charge 0, SMILES CSCC[C@@H]([NH3+])C(=O)[O-]
- ATP (MNXM3; chebi:30616), C10H12N5O13P3, charge -4, SMILES NC1=NC=NC2=C1N=CN2[C@@H]1O[C@H](COP(=O)([O-])OP(=O)([O-])OP(=O)([O-])[O-])[C@@H](O)[C@H]1O
- D-alanyl-D-methionine (MNXM1559821; metacycM:CPD-25746), C8H16N2O3S, charge 0, SMILES CSCC[C@@H](NC(=O)[C@@H](C)[NH3+])C(=O)[O-]
- H(+) (MNXM1; mnx:PROTON), H, charge 1, SMILES [H+]
- ADP (MNXM40333; chebi:456216), C10H12N5O10P2, charge -3, SMILES NC1=NC=NC2=C1N=CN2[C@@H]1O[C@H](COP(=O)([O-])OP(=O)([O-])[O-])[C@@H](O)[C@H]1O
- phosphate (MNXM9; chebi:43474), HO4P, charge -2, SMILES [H]OP(=O)([O-])[O-]

The same reaction in each source database:
- MetaCyc: ATP + D-alanine + D-methionine => D-alanyl-D-methionine + phosphate + ADP + H+

Names: D-alanine--D-alanine ligase
EC numbers: 6.3.2.4 (D-alanine--D-alanine ligase)
Source identifiers: MetaCyc RXN-23257
MetaNetX MNXR199923
